Organism: Homo sapiens

Regulation collected from pathway and interaction resources:
1. ATM (Serine-protein kinase ATM) acts on [this gene product] [SPIKE; PMID 17525332]
2. Binding partners, no direction known: NFYB [HuRI, IntAct; PMID 25416956, 32296183]; POLE [HINT, HPRD, SPIKE; PMID 10801849, 33961781, 17145710]; POLE2 [HINT, HPRD, SPIKE; PMID 10801849, 33961781, 17145710]; POLE3 [HINT, HPRD, HuRI, IntAct, SPIKE; PMID 10801849, 33961781, 32296183, 17145710]

Intercellular roles and location: intracellular

Target: POLE4
Identifier: Q9NR33
Protein name: DNA polymerase epsilon subunit 4